UDP-4-deoxy-4-formamido-beta-L-arabinose biosynthesis in Escherichia coli (strain SMS-3-5 / SECEC)

Class: Nucleotide-sugar biosynthesis

Sub-pathway: UDP-4-deoxy-4-formamido-beta-L-arabinose from UDP-alpha-D-glucuronate
Step 1 of 3: Bifunctional polymyxin resistance protein ArnA, gene arnA (EcSMS35_2409), UniProt B1LLK9, EC 2.1.2.13, 1.1.1.305
  UDP-alpha-D-glucuronate + NAD(+) = UDP-beta-L-threo-pentopyranos-4-ulose + CO2 + NADH [RHEA:24702]
  UDP-4-amino-4-deoxy-beta-L-arabinose + (6R)-10-formyltetrahydrofolate = UDP-4-deoxy-4-formamido-beta-L-arabinose + (6S)-5,6,7,8-tetrahydrofolate + H(+) [RHEA:24706]
  Evidence for the pathway: by sequence model
Step 2 of 3: UDP-4-amino-4-deoxy-L-arabinose--oxoglutarate aminotransferase, gene arnB (EcSMS35_2407), UniProt B1LLK7, EC 2.6.1.87
  UDP-4-amino-4-deoxy-beta-L-arabinose + 2-oxoglutarate = UDP-beta-L-threo-pentopyranos-4-ulose + L-glutamate [RHEA:24710]
  Cofactors: pyridoxal 5'-phosphate
  Evidence for the pathway: by sequence model
Step 3 of 3: Bifunctional polymyxin resistance protein ArnA, gene arnA (EcSMS35_2409), UniProt B1LLK9, EC 2.1.2.13, 1.1.1.305
  UDP-alpha-D-glucuronate + NAD(+) = UDP-beta-L-threo-pentopyranos-4-ulose + CO2 + NADH [RHEA:24702]
  UDP-4-amino-4-deoxy-beta-L-arabinose + (6R)-10-formyltetrahydrofolate = UDP-4-deoxy-4-formamido-beta-L-arabinose + (6S)-5,6,7,8-tetrahydrofolate + H(+) [RHEA:24706]
  Evidence for the pathway: by sequence model
